Organism: Arabidopsis thaliana
Assembly: Heterotetramer

Components:
1. myo-inositol hexakisphosphate (CHEBI:17401), 1 copy
2. zinc(2+) (CHEBI:29105), 3 copies
3. TIR1 (Protein TRANSPORT INHIBITOR RESPONSE 1, UniProt Q570C0), 1 copy
4. RBX1A (RING-box protein 1a, UniProt Q940X7), 1 copy
5. ASK3 (SKP1-like protein 3, UniProt Q9SL93), 1 copy
6. CUL2 (Cullin-2, UniProt Q9SRZ0), 1 copy

Ligands: indole-3-acetic acid (IAA) (CHEBI:16411)
EC: 2.3.2.27
Evidence: biological system reconstruction evidence based on inference from background scientific knowledge used in manual assertion (ECO:0005547)
References: PMID 17410169, PMID 21554755

Complex: SCF(TIR1) ubiquitin ligase complex, variant CUL2-RBX1A-ASK3
Complex Portal accession: CPX-1559
Also called: CRL1 complex; Cullin-RING Ligase 1 complex; Cullin-RING ubiquitin Ligase 1 complex; Cullin-Really Interesting New Gene E3 Ligase 1; Cullin-RING E3 ubiquitin ligase 1; SCF-TIR1 ubiquitin-ligase complex

SCF-TIR1 is a member of the SCF (Skp1-Cullin-F-box) E3 ubiquitin ligase family, which catalyse the last step of ubiquitination cascade, promoting transfer of ubiquitin from an E2 enzyme to form a covalent bond with a substrate lysine. It perceives auxin signal and degrades Aux/IAA transcription repressors.

Properties: CUL2 is elongated and functions as a scaffold in the complex. ASK3 binds to the N-terminal region of CUL2 and acts as an adapter recruiting the F-box protein TIR1 which binds to indole-3-acetic acid (IAA) and the substrate, Aux/IAA transcription repressors. RBX1A binds to the C-terminal cullin-homology domain of CUL2 and recruits E2 enzyme. The leucine-rich repeat domain of TIR1 contains an inositol hexakisphosphate co-factor and recognizes auxin and the Aux/IAA polypeptide substrate through a single surface pocket. Anchored to the base of the TIR1 pocket, auxin binds to a partially promiscuous site. Docked on top of auxin, the Aux/IAA substrate peptide occupies the rest of the TIR1 pocket and completely encloses the hormone-binding site. By filling in a hydrophobic cavity at the protein interface, auxin enhances the TIR1-substrate interactions by acting as a molecular glue.

Gene Ontology: response to auxin (GO:0009733); SCF ubiquitin ligase complex (GO:0019005); auxin-activated signaling pathway (GO:0009734)